# Ethylene glycol
KEGG compound C01380
Also called: 1,2-Ethanediol; Ethane-1,2-diol

## Properties
* Formula: C2H6O2
* Exact mass: 62.0368
* Mol weight: 62.07

## Reactions
* Ethylene glycol + NAD+ <=> Glycolaldehyde + NADH + H+ (R01781, EC 1.1.1.77, 1.1.1.-)
* Ethylene oxide + H2O <=> Ethylene glycol (R05842, EC 3.3.2.10)
* 4-(2-Hydroxyethoxycarbonyl)benzoate + H2O <=> Terephthalate + Ethylene glycol (R11541, EC 3.1.1.102)

## Pathways
* Chloroalkane and chloroalkene degradation (map00625)
* Glyoxylate and dicarboxylate metabolism (map00630)
* Metabolic pathways (map01100)
* Microbial metabolism in diverse environments (map01120)

## Cross-references
* CAS: 107-21-1
* PubChem: 4575
* ChEBI: 30742
* KNApSAcK: C00007409
* PDB-CCD: EDO[PDBj]
* J-GLOBAL: J4.061D
